Organism: Escherichia coli K-12 MG1655
Location: Cell inner membrane; Multi-pass membrane protein
General function: Involved in transporter activity
Specific function: Probably part of the binding-protein-dependent transport system yecCS for an amino acid; probably responsible for the translocation of the substrate across the membrane

Metabolites
Adenosine triphosphate; ADP; D-Alanine; D-Cysteine; D-Glutamic acid; D-Glutamine; D-Phenylalanine; D-Serine; Glycine; Hydrogen ion; L-Alanine; L-Arginine; L-Asparagine; L-Aspartic acid; L-Cysteine; L-Glutamate; L-Glutamine; L-Histidine; L-Isoleucine; L-Leucine; L-Lysine; L-Methionine; L-Phenylalanine; L-Proline; L-Serine; L-Threonine; L-Tryptophan; L-Tyrosine; L-Valine; Phosphate; Selenocysteine; Water

Gene Ontology
Component: cell part; integral to membrane; intrinsic to membrane; membrane; membrane part
Function: transporter activity
Process: establishment of localization; transport

References
PMID 9278503, PMID 15919996, PMID 16738553, PMID 9097040

Protein: Inner membrane amino-acid ABC transporter permease protein yecS (yecS, b1918, UniProt P0AFT2)